Reaction: D-alanyl-D-alanine + ATP + UDP-N-acetyl-alpha-muramoyl-L-alanyl-D-alpha-glutamyl-L-lysine = 4 H(+) + ADP + UDP-N-acetyl-alpha-D-muramoyl-L-alanyl-gamma-D-glutamyl-L-lysyl-D-alanyl-D-alanine + phosphate
Mass and charge balanced.
Compounds:
- D-alanyl-D-alanine (MNXM1364010; chebi:57822), C6H12N2O3, charge 0, SMILES C[C@@H]([NH3+])C(=O)N[C@H](C)C(=O)[O-]
- ATP (MNXM3; chebi:30616), C10H12N5O13P3, charge -4, SMILES NC1=NC=NC2=C1N=CN2[C@@H]1O[C@H](COP(=O)([O-])OP(=O)([O-])OP(=O)([O-])[O-])[C@@H](O)[C@H]1O
- UDP-N-acetyl-alpha-muramoyl-L-alanyl-D-alpha-glutamyl-L-lysine (MNXM739164; chebi:9837), C34H55N7O24P2, charge 0, SMILES CC(=O)N[C@H]1[C@@H](OP(=O)(O)OP(=O)(O)OC[C@H]2O[C@@H](N3C=CC(=O)NC3=O)[C@H](O)[C@@H]2O)O[C@H](CO)[C@@H](O)[C@@H]1O[C@H](C)C(=O)N[C@@H](C)C(=O)N[C@H](CCC(=O)O)C(=O)N[C@@H](CCCCN)C(=O)O
- H(+) (MNXM1; mnx:PROTON), H, charge 1, SMILES [H+]
- ADP (MNXM40333; chebi:456216), C10H12N5O10P2, charge -3, SMILES NC1=NC=NC2=C1N=CN2[C@@H]1O[C@H](COP(=O)([O-])OP(=O)([O-])[O-])[C@@H](O)[C@H]1O
- UDP-N-acetyl-alpha-D-muramoyl-L-alanyl-gamma-D-glutamyl-L-lysyl-D-alanyl-D-alanine (MNXM730303; chebi:70758), C40H62N9O26P2, charge -3, SMILES CC(=O)N[C@H]1[C@@H](OP(=O)([O-])OP(=O)([O-])OC[C@H]2O[C@@H](N3C=CC(=O)NC3=O)[C@H](O)[C@@H]2O)O[C@H](CO)[C@@H](O)[C@@H]1O[C@H](C)C(=O)N[C@@H](C)C(=O)N[C@H](CCC(=O)N[C@@H](CCCC[NH3+])C(=O)N[C@H](C)C(=O)N[C@H](C)C(=O)[O-])C(=O)[O-]
- phosphate (MNXM9; chebi:43474), HO4P, charge -2, SMILES [H]OP(=O)([O-])[O-]

The same reaction in each source database:
- SABIO-RK: ATP + D-Alanyl-D-alanine + UDP-N-acetylmuramoyl-L-alanyl-D-glutamyl-L-lysine = ADP + Phosphate + UDP-N-acetylmuramoyl-L-alanyl-D-glutamyl-L-lysyl-D-alanyl-D-alanine

Names: D-alanine--D-alanine ligase
EC numbers: 6.3.2.4 (D-alanine--D-alanine ligase)
Source identifiers: SABIO-RK 4244
MetaNetX MNXR105087
